MNXR181283: alcohol dehydrogenase [NAD(P)+]

Reaction: NADH + (R)-(+)-citronellal = (4S)-perillyl alcohol + NAD(+)
Not balanced or not checked.
EC numbers: 1.1.1.71 (alcohol dehydrogenase [NAD(P)(+)])

The same reaction in each source database:
- ModelSEED rxn35948 (alcohol dehydrogenase [NAD(P)+]; ALCOHOL-DEHYDROGENASE-NADP+-RXN.c.metaexp.CPD-12885_CPD-261_NAD_NADH; alcohol dehydrogenase [NAD(P)]; alcohol:NAD(P)+ oxidoreductase; aldehyde reductase (NADPH/NADH); retinal reductase): NAD + 3 H+ + Perillyl alcohol = NADH + (R)-(+)-Citronellal
